Depdc1b: innate immunity interactions
Curated in InnateDB. Organism: Mus musculus.

- Tal1 interacts with Depdc1b (physical association; Depdc1b dna). chromatin immunoprecipitation assay, hematopoietic progenitor cell, hematopoietic cell line, PMID 19346495